One subsystem of iBsu1103 (BioModels MODEL2408030002), a genome-scale metabolic model of an unnamed organism: 275 reactions and 40 genes (part 1 of 2).

reaction | equation | compartment | EC | gene rule | PMID
Propanoyl-CoA:carbon-dioxide ligase (ADP-forming) | ATP_C10H13N5O13P3 + Propanoyl CoA + HCO3 -> ADP_C10H13N5O10P2 + Orthophosphate_HO4P + H+_H + (S) 2 Methyl 3 oxopropanoyl CoA | cytosol | 6.4.1.3 | MUY_02639 | -
diacylglycerol kinase (n-C16:0) | ATP_C10H13N5O13P3 + 1,2 Diacyl sn glycerol dihexadecanoyl <-> ADP_C10H13N5O10P2 + 1,2 dihexadecanoyl sn glycerol 3 phosphate | cytosol | 2.7.1.107 | MUY_02795 | -
diacylglycerol kinase (n-C18:0) | ATP_C10H13N5O13P3 + 1,2 Diacyl sn glycerol dioctadecanoyl <-> ADP_C10H13N5O10P2 + 1,2 dioctadecanoyl sn glycerol 3 phosphate | cytosol | 2.7.1.107 | MUY_02795 | -
isotetradecanoyl-Diacylglycerol kinase | ATP_C10H13N5O13P3 + 1,2 Diisotetradecanoyl sn glycerol <-> ADP_C10H13N5O10P2 + 1,2 diisotetradecanoyl sn glycerol 3 phosphate | cytosol | 2.7.1.107 | MUY_02795 | -
isotetradecanoyl-phosphatidic acid phosphatase | H2O_H2O + 1,2 diisotetradecanoyl sn glycerol 3 phosphate -> Orthophosphate_HO4P + H+_H + 1,2 Diisotetradecanoyl sn glycerol | cytosol | 3.1.3.4 | MUY_02795 | -
isotetradecanoyl-UDP-glucosyltransferase (monoglucosyl) | UDP glucose + 1,2 Diisotetradecanoyl sn glycerol <-> UDP_C9H12N2O12P2 + Monoglucosyl 1,2 diisotetradecanoylglycerol | cytosol | - | MUY_03416 | -
isoheptadecanoyl-UDP-glucosyltransferase (monoglucosyl) | UDP glucose + 1,2 Diisoheptadecanoyl sn glycerol <-> UDP_C9H12N2O12P2 + Monoglucosyl 1,2 diisoheptadecanoylglycerol | cytosol | - | MUY_03416 | -
isopentadecanoyl-UDP-glucosyltransferase (monoglucosyl) | UDP glucose + 1,2 Diisopentadecanoyl sn glycerol <-> UDP_C9H12N2O12P2 + Monoglucosyl 1,2 diisopentadecanoylglycerol | cytosol | - | MUY_03416 | -
isohexadecanoyl-UDP-glucosyltransferase (monoglucosyl) | UDP glucose + 1,2 Diisohexadecanoyl sn glycerol <-> UDP_C9H12N2O12P2 + Monoglucosyl 1,2 diisohexadecanoylglycerol | cytosol | - | MUY_03416 | -
myristoyl-UDP-glucosyltransferase (monoglucosyl) | UDP glucose + 1,2 Diacyl sn glycerol ditetradecanoyl <-> UDP_C9H12N2O12P2 + Monoglucosyl 1,2 dimyristoylglycerol | cytosol | - | MUY_03416 | -
palmitoyl-UDP-glucosyltransferase (monoglucosyl) | UDP glucose + 1,2 Diacyl sn glycerol dihexadecanoyl <-> UDP_C9H12N2O12P2 + Monoglucosyl 1,2 dipalmitoylglycerol | cytosol | - | MUY_03416 | -
anteisopentadecanoyl-UDP-glucosyltransferase (monoglucosyl) | UDP glucose + 1,2 Dianteisopentadecanoyl sn glycerol <-> UDP_C9H12N2O12P2 + Monoglucosyl 1,2 dianteisopentadecanoylglycerol | cytosol | - | MUY_03416 | -
stearoyl-UDP-glucosyltransferase (monoglucosyl) | UDP glucose + 1,2 Diacyl sn glycerol dioctadecanoyl <-> UDP_C9H12N2O12P2 + Monoglucosyl 1,2 distearoylglycerol | cytosol | - | MUY_03416 | -
anteisoheptadecanoyl-UDP-glucosyltransferase (monoglucosyl) | UDP glucose + 1,2 Dianteisoheptadecanoyl sn glycerol <-> UDP_C9H12N2O12P2 + Monoglucosyl 1,2 dianteisoheptadecanoylglycerol | cytosol | - | MUY_03416 | -
Hexanoyl-[acyl-carrier protein]:oxoacyl- and enoyl-reducing and | NADPH_C21H27N7O17P3 + H+_H + trans Hex 2 enoyl [acp] -> NADP+_C21H26N7O17P3 + Hexanoyl [acp] | cytosol | 1.3.1.10 | MUY_00933 | -
hexanoyl-[acyl-carrier protein]:malonyl-[acyl-carrier-protein] | H+_H + Hexanoyl [acp] + Malonyl [acyl carrier protein] -> CO2_CO2 + 3 Oxooctanoyl [acp] + Acyl carrier protein | cytosol | 2.3.1.41 | (MUY_01279 and MUY_01280) or (MUY_01142 and MUY_01280) | -
(3R)-3-Hydroxyoctanoyl-[acyl-carrier-protein]:NADP+ oxidoreductase | NADP+_C21H26N7O17P3 + (3R) 3 Hydroxyoctanoyl [acyl carrier protein] <-> NADPH_C21H27N7O17P3 + H+_H + 3 Oxooctanoyl [acp] | cytosol | 1.1.1.100 | MUY_01822 | -
Tetradecanoyl-[acyl-carrier protein]:malonyl-CoA | NADH_C21H27N7O14P2 + H+_H + trans Tetradec 2 enoyl [acp] -> NAD+_C21H26N7O14P2 + Tetradecanoyl [acp] | cytosol | 1.3.1.9 | (MUY_01329) or (MUY_03428) | -
Tetradecanoyl-[acyl-carrier protein]:malonyl-[acyl-carrier-protein] | H+_H + Tetradecanoyl [acp] + Malonyl [acyl carrier protein] -> CO2_CO2 + 3 Oxohexadecanoyl [acp] + Acyl carrier protein | cytosol | 2.3.1.41 | (MUY_01279 and MUY_01280) or (MUY_01142 and MUY_01280) | -
(3R)-3-Hydroxypalmitoyl-[acyl-carrier-protein]:NADP+ oxidoreductase | NADP+_C21H26N7O17P3 + (3R) 3 Hydroxypalmitoyl [acyl carrier protein] <-> NADPH_C21H27N7O17P3 + H+_H + 3 Oxohexadecanoyl [acp] | cytosol | 1.1.1.100 | MUY_01822 | -
FACOAL170(ISO) | ATP_C10H13N5O13P3 + CoA_C21H33N7O16P3S + H+_H + fa11_C17H33O2 -> Pyrophosphate_H2O7P2 + AMP_C10H13N5O7P + fa11coa_C38H65N7O17P3S | cytosol | 6.2.1.3 | (MUY_01150) or (MUY_03141) or (MUY_02182) or (MUY_00273) | -
isoheptadecanoyl-1-acylglycerol-3-phosphate O-acyltransferase | fa11coa_C38H65N7O17P3S + 1 isoheptadecanoyl sn glycerol 3 phosphate -> CoA_C21H33N7O16P3S + 1,2 diisoheptadecanoyl sn glycerol 3 phosphate | cytosol | 2.3.1.51 | MUY_01054 | -
isoheptadecanoyl-Diacylglycerol kinase | ATP_C10H13N5O13P3 + 1,2 Diisoheptadecanoyl sn glycerol <-> ADP_C10H13N5O10P2 + 1,2 diisoheptadecanoyl sn glycerol 3 phosphate | cytosol | 2.7.1.107 | MUY_02795 | -
isoheptadecanoyl-phosphatidic acid phosphatase | H2O_H2O + 1,2 diisoheptadecanoyl sn glycerol 3 phosphate -> Orthophosphate_HO4P + H+_H + 1,2 Diisoheptadecanoyl sn glycerol | cytosol | 3.1.3.4 | MUY_02795 | -
7-methyl-trans-oct-2-enoyl-ACP:NADP+ oxidoreductase (A-specific) | NADPH_C21H27N7O17P3 + H+_H + 7 methyl trans oct 2 enoyl ACP -> NADP+_C21H26N7O17P3 + 7 methyl octanoyl ACP | cytosol | 1.3.1.0 | MUY_00933 | -
7-methyl-octanoyl-ACP:malonyl-[acyl-carrier-protein] C-acyltransferase (decarboxylating) | H+_H + Malonyl [acyl carrier protein] + 7 methyl octanoyl ACP -> CO2_CO2 + Acyl carrier protein + 9 methyl 3 oxo decanoyl ACP | cytosol | 2.3.1.0 | (MUY_01279 and MUY_01280) or (MUY_01142 and MUY_01280) | -
9-methyl-3-oxo-decanoyl-ACP:NADP+ oxidoreductase | NADPH_C21H27N7O17P3 + H+_H + 9 methyl 3 oxo decanoyl ACP <-> NADP+_C21H26N7O17P3 + 9 methyl 3 hydroxy decanoyl ACP | cytosol | 1.1.1.0 | MUY_01822 | -
9-methyl-3-hydroxy-decanoyl-ACP hydro-lyase | 9 methyl 3 hydroxy decanoyl ACP <-> H2O_H2O + 9 methyl trans dec 2 enoyl ACP | cytosol | 4.2.1.0 | MUY_04008 | -
9-methyl-trans-dec-2-enoyl-ACP:NAD+ oxidoreductase (A-specific) | NADH_C21H27N7O14P2 + H+_H + 9 methyl trans dec 2 enoyl ACP -> NAD+_C21H26N7O14P2 + 9 methyl decanoyl ACP | cytosol | 1.3.1.0 | (MUY_01329) or (MUY_03428) | -
9-methyl-decanoyl-ACP:malonyl-[acyl-carrier-protein] C-acyltransferase (decarboxylating) | H+_H + Malonyl [acyl carrier protein] + 9 methyl decanoyl ACP -> CO2_CO2 + Acyl carrier protein + 11 methyl 3 oxo dodecanoyl ACP | cytosol | 2.3.1.0 | (MUY_01279 and MUY_01280) or (MUY_01142 and MUY_01280) | -
11-methyl-3-oxo-dodecanoyl-ACP:NADP+ oxidoreductase | NADPH_C21H27N7O17P3 + H+_H + 11 methyl 3 oxo dodecanoyl ACP <-> NADP+_C21H26N7O17P3 + 11 methyl 3 hydroxy dodecanoyl ACP | cytosol | 1.1.1.0 | MUY_01822 | -
11-methyl-3-hydroxy-dodecanoyl-ACP hydro-lyase | 11 methyl 3 hydroxy dodecanoyl ACP <-> H2O_H2O + 11 methyl trans dodec 2 enoyl ACP | cytosol | 4.2.1.0 | MUY_04008 | -
11-methyl-trans-dodec-2-enoyl-ACP:NAD+ oxidoreductase (A-specific) | NADH_C21H27N7O14P2 + H+_H + 11 methyl trans dodec 2 enoyl ACP -> NAD+_C21H26N7O14P2 + 11 methyl dodecanoyl ACP | cytosol | 1.3.1.0 | (MUY_01329) or (MUY_03428) | -
11-methyl-dodecanoyl-ACP:malonyl-[acyl-carrier-protein] C-acyltransferase (decarboxylating) | H+_H + Malonyl [acyl carrier protein] + 11 methyl dodecanoyl ACP -> CO2_CO2 + Acyl carrier protein + 13 methyl 3 oxo tetra decanoyl ACP | cytosol | 2.3.1.0 | (MUY_01279 and MUY_01280) or (MUY_01142 and MUY_01280) | -
13-methyl-3-oxo-tetra-decanoyl-ACP:NADP+ oxidoreductase | NADPH_C21H27N7O17P3 + H+_H + 13 methyl 3 oxo tetra decanoyl ACP <-> NADP+_C21H26N7O17P3 + 13 methyl 3 hydroxy tetra decanoyl ACP | cytosol | 1.1.1.0 | MUY_01822 | -
13-methyl-3-hydroxy-tetra-decanoyl-ACP hydro-lyase | 13 methyl 3 hydroxy tetra decanoyl ACP <-> H2O_H2O + 13 methyl trans tetra dec 2 enoyl ACP | cytosol | 4.2.1.0 | MUY_04008 | -
13-methyl-trans-tetra-dec-2-enoyl-ACP:NAD+ oxidoreductase (A-specific) | NADH_C21H27N7O14P2 + H+_H + 13 methyl trans tetra dec 2 enoyl ACP -> NAD+_C21H26N7O14P2 + 13 methyl tetra decanoyl ACP | cytosol | 1.3.1.0 | (MUY_01329) or (MUY_03428) | -
13-methyl-tetra-decanoyl-ACP:[acyl-carrier-protein] transferase | CoA_C21H33N7O16P3S + 13 methyl tetra decanoyl ACP <-> fa3coa_C36H61N7O17P3S + Acyl carrier protein | cytosol | 2.3.1.0 | MUY_01821 | -
2-methylpropionyl-CoA:[acyl-carrier-protein] transferase | 2 Methylpropanoyl CoA + Acyl carrier protein <-> CoA_C21H33N7O16P3S + 2 methylpropionyl ACP | cytosol | 2.3.1.0 | MUY_01821 | -
2-methylpropionyl-ACP:malonyl-[acyl-carrier-protein] C-acyltransferase (decarboxylating) | H+_H + Malonyl [acyl carrier protein] + 2 methylpropionyl ACP -> CO2_CO2 + Acyl carrier protein + 4 methyl 3 oxo pentanoyl ACP | cytosol | 2.3.1.0 | (MUY_01279 and MUY_01280) or (MUY_01142 and MUY_01280) | -
4-methyl-3-oxo-pentanoyl-ACP:NADP+ oxidoreductase | NADPH_C21H27N7O17P3 + H+_H + 4 methyl 3 oxo pentanoyl ACP <-> NADP+_C21H26N7O17P3 + 4 methyl 3 hydroxy pentanoyl ACP | cytosol | 1.1.1.0 | MUY_01822 | -
4-methyl-3-hydroxy-pentanoyl-ACP hydro-lyase | 4 methyl 3 hydroxy pentanoyl ACP <-> H2O_H2O + 4 methyl trans pent 2 enoyl ACP | cytosol | 4.2.1.0 | MUY_04008 | -
4-methyl-trans-pent-2-enoyl-ACP:NADP+ oxidoreductase (A-specific) | NADPH_C21H27N7O17P3 + H+_H + 4 methyl trans pent 2 enoyl ACP -> NADP+_C21H26N7O17P3 + 4 methyl pentanoyl ACP | cytosol | 1.3.1.0 | MUY_00933 | -
4-methyl-pentanoyl-ACP:malonyl-[acyl-carrier-protein] C-acyltransferase (decarboxylating) | H+_H + Malonyl [acyl carrier protein] + 4 methyl pentanoyl ACP -> CO2_CO2 + Acyl carrier protein + 6 methyl 3 oxo heptanoyl ACP | cytosol | 2.3.1.0 | (MUY_01279 and MUY_01280) or (MUY_01142 and MUY_01280) | -
6-methyl-3-oxo-heptanoyl-ACP:NADP+ oxidoreductase | NADPH_C21H27N7O17P3 + H+_H + 6 methyl 3 oxo heptanoyl ACP <-> NADP+_C21H26N7O17P3 + 6 methyl 3 hydroxy heptanoyl ACP | cytosol | 1.1.1.0 | MUY_01822 | -
6-methyl-3-hydroxy-heptanoyl-ACP hydro-lyase | 6 methyl 3 hydroxy heptanoyl ACP <-> H2O_H2O + 6 methyl trans hept 2 enoyl ACP | cytosol | 4.2.1.0 | MUY_04008 | -
6-methyl-trans-hept-2-enoyl-ACP:NAD+ oxidoreductase (A-specific) | NADH_C21H27N7O14P2 + H+_H + 6 methyl trans hept 2 enoyl ACP -> NAD+_C21H26N7O14P2 + 6 methyl heptanoyl ACP | cytosol | 1.3.1.0 | (MUY_01329) or (MUY_03428) | -
6-methyl-heptanoyl-ACP:malonyl-[acyl-carrier-protein] C-acyltransferase (decarboxylating) | H+_H + Malonyl [acyl carrier protein] + 6 methyl heptanoyl ACP -> CO2_CO2 + Acyl carrier protein + 8 methyl 3 oxo nonanoyl ACP | cytosol | 2.3.1.0 | (MUY_01279 and MUY_01280) or (MUY_01142 and MUY_01280) | -
8-methyl-3-oxo-nonanoyl-ACP:NADP+ oxidoreductase | NADPH_C21H27N7O17P3 + H+_H + 8 methyl 3 oxo nonanoyl ACP <-> NADP+_C21H26N7O17P3 + 8 methyl 3 hydroxy nonanoyl ACP | cytosol | 1.1.1.0 | MUY_01822 | -
8-methyl-3-hydroxy-nonanoyl-ACP hydro-lyase | 8 methyl 3 hydroxy nonanoyl ACP <-> H2O_H2O + 8 methyl trans non 2 enoyl ACP | cytosol | 4.2.1.0 | MUY_04008 | -
8-methyl-trans-non-2-enoyl-ACP:NAD+ oxidoreductase (A-specific) | NADH_C21H27N7O14P2 + H+_H + 8 methyl trans non 2 enoyl ACP -> NAD+_C21H26N7O14P2 + 8 methyl nonanoyl ACP | cytosol | 1.3.1.0 | (MUY_01329) or (MUY_03428) | -
8-methyl-nonanoyl-ACP:malonyl-[acyl-carrier-protein] C-acyltransferase (decarboxylating) | H+_H + Malonyl [acyl carrier protein] + 8 methyl nonanoyl ACP -> CO2_CO2 + Acyl carrier protein + 10 methyl 3 oxo undecanoyl ACP | cytosol | 2.3.1.0 | (MUY_01279 and MUY_01280) or (MUY_01142 and MUY_01280) | -
10-methyl-3-oxo-undecanoyl-ACP:NADP+ oxidoreductase | NADPH_C21H27N7O17P3 + H+_H + 10 methyl 3 oxo undecanoyl ACP <-> NADP+_C21H26N7O17P3 + 10 methyl 3 hydroxy undecanoyl ACP | cytosol | 1.1.1.0 | MUY_01822 | -
10-methyl-3-hydroxy-undecanoyl-ACP hydro-lyase | 10 methyl 3 hydroxy undecanoyl ACP <-> H2O_H2O + 10 methyl trans undec 2 enoyl ACP | cytosol | 4.2.1.0 | MUY_04008 | -
10-methyl-trans-undec-2-enoyl-ACP:NADP+ oxidoreductase (A-specific) | NADPH_C21H27N7O17P3 + H+_H + 10 methyl trans undec 2 enoyl ACP -> NADP+_C21H26N7O17P3 + 10 methyl undecanoyl ACP | cytosol | 1.3.1.0 | MUY_00933 | -
10-methyl-undecanoyl-ACP:malonyl-[acyl-carrier-protein] C-acyltransferase (decarboxylating) | H+_H + Malonyl [acyl carrier protein] + 10 methyl undecanoyl ACP -> CO2_CO2 + Acyl carrier protein + 12 methyl 3 oxo tridecanoyl ACP | cytosol | 2.3.1.0 | (MUY_01279 and MUY_01280) or (MUY_01142 and MUY_01280) | -
12-methyl-3-oxo-tridecanoyl-ACP:NADP+ oxidoreductase | NADPH_C21H27N7O17P3 + H+_H + 12 methyl 3 oxo tridecanoyl ACP <-> NADP+_C21H26N7O17P3 + 12 methyl 3 hydroxy tridecanoyl ACP | cytosol | 1.1.1.0 | MUY_01822 | -
12-methyl-3-hydroxy-tridecanoyl-ACP hydro-lyase | 12 methyl 3 hydroxy tridecanoyl ACP <-> H2O_H2O + 12 methyl trans tridec 2 enoyl ACP | cytosol | 4.2.1.0 | MUY_04008 | -
12-methyl-trans-tridec-2-enoyl-ACP:NADP+ oxidoreductase (A-specific) | NADPH_C21H27N7O17P3 + H+_H + 12 methyl trans tridec 2 enoyl ACP -> NADP+_C21H26N7O17P3 + 12 methyl tridecanoyl ACP | cytosol | 1.3.1.0 | MUY_00933 | -
12-methyl-tridecanoyl-ACP:[acyl-carrier-protein] transferase | CoA_C21H33N7O16P3S + 12 methyl tridecanoyl ACP <-> fa1coa_C35H59N7O17P3S + Acyl carrier protein | cytosol | 2.3.1.0 | MUY_01821 | -
3-methylbutanoyl-CoA:[acyl-carrier-protein] transferase | 3 Methylbutanoyl CoA + Acyl carrier protein <-> CoA_C21H33N7O16P3S + 3 methylbutanoyl ACP | cytosol | 2.3.1.0 | MUY_01821 | -
3-methylbutanoyl-ACP:malonyl-[acyl-carrier-protein] C-acyltransferase (decarboxylating) | H+_H + Malonyl [acyl carrier protein] + 3 methylbutanoyl ACP -> CO2_CO2 + Acyl carrier protein + 5 methyl 3 oxo hexanoyl ACP | cytosol | 2.3.1.0 | (MUY_01279 and MUY_01280) or (MUY_01142 and MUY_01280) | -
5-methyl-3-oxo-hexanoyl-ACP:NADP+ oxidoreductase | NADPH_C21H27N7O17P3 + H+_H + 5 methyl 3 oxo hexanoyl ACP <-> NADP+_C21H26N7O17P3 + 5 methyl 3 hydroxy hexanoyl ACP | cytosol | 1.1.1.0 | MUY_01822 | -
5-methyl-3-hydroxy-hexanoyl-ACP hydro-lyase | 5 methyl 3 hydroxy hexanoyl ACP <-> H2O_H2O + 5 methyl trans hex 2 enoyl ACP | cytosol | 4.2.1.0 | MUY_04008 | -
5-methyl-trans-hex-2-enoyl-ACP:NADP+ oxidoreductase (A-specific) | NADPH_C21H27N7O17P3 + H+_H + 5 methyl trans hex 2 enoyl ACP -> NADP+_C21H26N7O17P3 + 5 methyl hexanoyl ACP | cytosol | 1.3.1.0 | MUY_00933 | -
5-methyl-hexanoyl-ACP:malonyl-[acyl-carrier-protein] C-acyltransferase (decarboxylating) | H+_H + Malonyl [acyl carrier protein] + 5 methyl hexanoyl ACP -> CO2_CO2 + Acyl carrier protein + 7 methyl 3 oxo octanoyl ACP | cytosol | 2.3.1.0 | (MUY_01279 and MUY_01280) or (MUY_01142 and MUY_01280) | -
7-methyl-3-oxo-octanoyl-ACP:NADP+ oxidoreductase | NADPH_C21H27N7O17P3 + H+_H + 7 methyl 3 oxo octanoyl ACP <-> NADP+_C21H26N7O17P3 + 7 methyl 3 hydroxy octanoyl ACP | cytosol | 1.1.1.0 | MUY_01822 | -
7-methyl-3-hydroxy-octanoyl-ACP hydro-lyase | 7 methyl 3 hydroxy octanoyl ACP <-> H2O_H2O + 7 methyl trans oct 2 enoyl ACP | cytosol | 4.2.1.0 | MUY_04008 | -
7-methyl-trans-oct-2-enoyl-ACP:NAD+ oxidoreductase (A-specific) | NADH_C21H27N7O14P2 + H+_H + 7 methyl trans oct 2 enoyl ACP -> NAD+_C21H26N7O14P2 + 7 methyl octanoyl ACP | cytosol | 1.3.1.0 | (MUY_01329) or (MUY_03428) | -
glycolaldehyde:NAD+ oxidoreductase | H2O_H2O + NAD+_C21H26N7O14P2 + Glycolaldehyde_C2H4O2 <-> NADH_C21H27N7O14P2 + 2 H+_H + Glycolate_C2H3O3 | cytosol | 1.2.1.21 | (MUY_02305) or (MUY_00797) or (MUY_04150) | -
anteisoheptadecanoyl-phosphatidylserine decarboxylase | 2 H+_H + Dianteisoheptadecanoylphosphatidylserine_C40H76NO10P <-> CO2_CO2 + Dianteisoheptadecanoylphosphatidylethanolamine_C39H78NO8P | cytosol | 4.1.1.65 | MUY_03466 | -
Phosphatidylserine decarboxylase (n-C16:0) | 2 H+_H + phosphatidylserine dihexadecanoyl <-> CO2_CO2 + phosphatidylethanolamine dihexadecanoyl | cytosol | 4.1.1.65 | MUY_03466 | -
isoheptadecanoyl-phosphatidylserine decarboxylase | 2 H+_H + Diisoheptadecanoylphosphatidylserine_C40H76NO10P <-> CO2_CO2 + Diisoheptadecanoylphosphatidylethanolamine_C39H78NO8P | cytosol | 4.1.1.65 | MUY_03466 | -
Phosphatidylserine decarboxylase (n-C18:0) | 2 H+_H + phosphatidylserine dioctadecanoyl <-> CO2_CO2 + phosphatidylethanolamine dioctadecanoyl | cytosol | 4.1.1.65 | MUY_03466 | -
isohexadecanoyl-phosphatidylserine decarboxylase | 2 H+_H + Diisohexadecanoylphosphatidylserine_C38H72NO10P <-> CO2_CO2 + Diisohexadecanoylphosphatidylethanolamine_C37H74NO8P | cytosol | 4.1.1.65 | MUY_03466 | -
isopentadecanoyl-phosphatidylserine decarboxylase | 2 H+_H + Diisopentadecanoylphosphatidylserine_C36H68NO10P <-> CO2_CO2 + Diisopentadecanoylphosphatidylethanolamine_C35H70NO8P | cytosol | 4.1.1.65 | MUY_03466 | -
isotetradecanoyl-phosphatidylserine decarboxylase | 2 H+_H + Diisotetradecanoylphosphatidylserine_C34H64NO10P <-> CO2_CO2 + Diisotetradecanoylphosphatidylethanolamine_C33H66NO8P | cytosol | 4.1.1.65 | MUY_03466 | -
Phosphatidylserine decarboxylase (n-C14:0) | 2 H+_H + phosphatidylserine ditetradecanoyl <-> CO2_CO2 + phosphatidylethanolamine ditetradecanoyl | cytosol | 4.1.1.65 | MUY_03466 | -
anteisopentadecanoyl-phosphatidylserine decarboxylase | 2 H+_H + Dianteisopentadecanoylphosphatidylserine_C36H68NO10P <-> CO2_CO2 + Dianteisopentadecanoylphosphatidylethanolamine_C35H70NO8P | cytosol | 4.1.1.65 | MUY_03466 | -
acyl-CoA dehydrogenase (octanoyl-CoA) | NADH_C21H27N7O14P2 + H+_H + trans Oct 2 enoyl CoA -> NAD+_C21H26N7O14P2 + Octanoyl CoA | cytosol | 1.3.99.3 | (MUY_04103) or (MUY_03590) or (MUY_00519) | -
(S)-3-Hydroxyhexadecanoyl-CoA:NAD+ oxidoreductase | NAD+_C21H26N7O14P2 + (S) 3 Hydroxyhexadecanoyl CoA <-> NADH_C21H27N7O14P2 + H+_H + 3 Oxopalmitoyl CoA | cytosol | 1.1.1.35 | MUY_03592 | -
myristoyl-CoA:acetylCoA C-myristoyltransferase | Acetyl CoA + Tetradecanoyl CoA <-> CoA_C21H33N7O16P3S + 3 Oxopalmitoyl CoA | cytosol | 2.3.1.16 | (MUY_03591) or (MUY_04106) | -
fatty-acid--CoA ligase (octadecanoate) | ATP_C10H13N5O13P3 + CoA_C21H33N7O16P3S + H+_H + Octadecanoic acid -> Pyrophosphate_H2O7P2 + AMP_C10H13N5O7P + Stearoyl CoA | cytosol | 6.2.1.3 | (MUY_01150) or (MUY_03141) or (MUY_02182) or (MUY_00273) | -
isohexadecanoyl-phosphatidate cytidylyltransferase | CTP_C9H13N3O14P3 + 1,2 diisohexadecanoyl sn glycerol 3 phosphate <-> Pyrophosphate_H2O7P2 + CDP 1,2 diisohexadecanoylglycerol | cytosol | 2.7.7.41 | MUY_01886 | -
isohexadecanoyl-CDPdiacylglycerol:sn-glycerol-3-phosphate 3-phosphatidyltransferase | sn Glycerol 3 phosphate + CDP 1,2 diisohexadecanoylglycerol <-> CMP_C9H13N3O8P + Diisohexadecanoylphosphatidylglycerophosphate_C38H74O13P2 | cytosol | 2.7.8.5 | MUY_01928 | -
Phosphatidylglycerol synthase (n-C18:0) | sn Glycerol 3 phosphate + CDP 1,2 dioctadecanoylglycerol <-> CMP_C9H13N3O8P + Phosphatidylglycerophosphate dioctadecanoyl | cytosol | 2.7.8.5 | MUY_01928 | -
isoheptadecanoyl-CDPdiacylglycerol:sn-glycerol-3-phosphate 3-phosphatidyltransferase | sn Glycerol 3 phosphate + CDP 1,2 diisoheptadecanoylglycerol <-> CMP_C9H13N3O8P + Diisoheptadecanoylphosphatidylglycerophosphate_C40H78O13P2 | cytosol | 2.7.8.5 | MUY_01928 | -
isotetradecanoyl-CDPdiacylglycerol:sn-glycerol-3-phosphate 3-phosphatidyltransferase | sn Glycerol 3 phosphate + CDP 1,2 diisotetradecanoylglycerol <-> CMP_C9H13N3O8P + Diisotetradecanoylphosphatidylglycerophosphate_C34H66O13P2 | cytosol | 2.7.8.5 | MUY_01928 | -
Phosphatidylglycerol synthase (n-C16:0) | sn Glycerol 3 phosphate + CDP 1,2 dihexadecanoylglycerol <-> CMP_C9H13N3O8P + Phosphatidylglycerophosphate dihexadecanoyl | cytosol | 2.7.8.5 | MUY_01928 | -
anteisopentadecanoyl-CDPdiacylglycerol:sn-glycerol-3-phosphate 3-phosphatidyltransferase | sn Glycerol 3 phosphate + CDP 1,2 dianteisopentadecanoylglycerol <-> CMP_C9H13N3O8P + Dianteisopentadecanoylphosphatidylglycerophosphate_C36H70O13P2 | cytosol | 2.7.8.5 | MUY_01928 | -
Phosphatidylglycerol synthase (n-C14:0) | sn Glycerol 3 phosphate + CDP 1,2 ditetradecanoylglycerol <-> CMP_C9H13N3O8P + Phosphatidylglycerophosphate ditetradecanoyl | cytosol | 2.7.8.5 | MUY_01928 | -
isopentadecanoyl-CDPdiacylglycerol:sn-glycerol-3-phosphate 3-phosphatidyltransferase | sn Glycerol 3 phosphate + CDP 1,2 diisopentadecanoylglycerol <-> CMP_C9H13N3O8P + Diisopentadecanoylphosphatidylglycerophosphate_C36H70O13P2 | cytosol | 2.7.8.5 | MUY_01928 | -
anteisoheptadecanoyl-CDPdiacylglycerol:sn-glycerol-3-phosphate 3-phosphatidyltransferase | sn Glycerol 3 phosphate + CDP 1,2 dianteisoheptadecanoylglycerol <-> CMP_C9H13N3O8P + Dianteisoheptadecanoylphosphatidylglycerophosphate_C40H78O13P2 | cytosol | 2.7.8.5 | MUY_01928 | -
isohexadecanoyl-CDPdiacylglycerol-serine O-phosphatidyltransferase | L Serine + CDP 1,2 diisohexadecanoylglycerol -> CMP_C9H13N3O8P + H+_H + Diisohexadecanoylphosphatidylserine_C38H72NO10P | cytosol | 2.7.8.8 | MUY_03464 | -
Hexadecanoyl-[acyl-carrier protein]:malonyl-CoA | NADH_C21H27N7O14P2 + H+_H + trans Hexadec 2 enoyl [acp] -> NAD+_C21H26N7O14P2 + Hexadecanoyl [acp] | cytosol | 1.3.1.9 | (MUY_01329) or (MUY_03428) | -
3-Oxooctodecanoyl-ACP:malonyl-[acyl-carrier-protein] C-acyltransferase (decarboxylating) | H+_H + Hexadecanoyl [acp] + Malonyl [acyl carrier protein] -> CO2_CO2 + Acyl carrier protein + 3 Oxooctodecanoyl ACP | cytosol | 2.3.1.0 | (MUY_01279 and MUY_01280) or (MUY_01142 and MUY_01280) | -
3-Hydroxyoctodecanoyl-ACP:NADP+ oxidoreductase | NADPH_C21H27N7O17P3 + H+_H + 3 Oxooctodecanoyl ACP <-> NADP+_C21H26N7O17P3 + 3 Hydroxyoctodecanoyl ACP | cytosol | 1.1.1.0 | MUY_01822 | -
trans-Octodec-2-enoyl-ACP hydro-lyase | 3 Hydroxyoctodecanoyl ACP <-> H2O_H2O + trans Octodec 2 enoyl ACP | cytosol | 4.2.1.0 | MUY_04008 | -
(3R)-3-Hydroxybutanoyl-[acyl-carrier-protein] hydro-lyase | (3R) 3 Hydroxydecanoyl [acyl carrier protein] <-> H2O_H2O + trans Dec 2 enoyl [acp] | cytosol | 2.3.1.85 | MUY_04008 | -
Decanoyl-[acyl-carrier protein]:malonyl-CoA | NADPH_C21H27N7O17P3 + H+_H + trans Dec 2 enoyl [acp] -> NADP+_C21H26N7O17P3 + Decanoyl [acp] | cytosol | 1.3.1.10 | MUY_00933 | -
Decanoyl-[acyl-carrier protein]:malonyl-[acyl-carrier-protein] | H+_H + Decanoyl [acp] + Malonyl [acyl carrier protein] -> CO2_CO2 + 3 Oxododecanoyl [acp] + Acyl carrier protein | cytosol | 2.3.1.41 | (MUY_01279 and MUY_01280) or (MUY_01142 and MUY_01280) | -
(3R)-3-Hydroxydodecanoyl-[acyl-carrier-protein]:NADP+ oxidoreductase | NADP+_C21H26N7O17P3 + (R) 3 Hydroxydodecanoyl [acp] <-> NADPH_C21H27N7O17P3 + H+_H + 3 Oxododecanoyl [acp] | cytosol | 1.1.1.100 | MUY_01822 | -
6-methyl-3-oxo-octanoyl-ACP:NADP+ oxidoreductase | NADPH_C21H27N7O17P3 + H+_H + 6 methyl 3 oxo octanoyl ACP <-> NADP+_C21H26N7O17P3 + 6 methyl 3 hydroxy octanoyl ACP | cytosol | 1.1.1.0 | MUY_01822 | -
6-methyl-3-hydroxy-octanoyl-ACP hydro-lyase | 6 methyl 3 hydroxy octanoyl ACP <-> H2O_H2O + 6 methyl trans oct 2 enoyl ACP | cytosol | 4.2.1.0 | MUY_04008 | -
6-methyl-trans-oct-2-enoyl-ACP:NAD+ oxidoreductase (A-specific) | NADH_C21H27N7O14P2 + H+_H + 6 methyl trans oct 2 enoyl ACP -> NAD+_C21H26N7O14P2 + 6 methyl octanoyl ACP | cytosol | 1.3.1.0 | (MUY_01329) or (MUY_03428) | -
6-methyl-octanoyl-ACP:malonyl-[acyl-carrier-protein] C-acyltransferase (decarboxylating) | H+_H + Malonyl [acyl carrier protein] + 6 methyl octanoyl ACP -> CO2_CO2 + Acyl carrier protein + 8 methyl 3 oxo decanoyl ACP | cytosol | 2.3.1.0 | (MUY_01279 and MUY_01280) or (MUY_01142 and MUY_01280) | -
8-methyl-3-oxo-decanoyl-ACP:NADP+ oxidoreductase | NADPH_C21H27N7O17P3 + H+_H + 8 methyl 3 oxo decanoyl ACP <-> NADP+_C21H26N7O17P3 + 8 methyl 3 hydroxy decanoyl ACP | cytosol | 1.1.1.0 | MUY_01822 | -
8-methyl-3-hydroxy-decanoyl-ACP hydro-lyase | 8 methyl 3 hydroxy decanoyl ACP <-> H2O_H2O + 8 methyl trans dec 2 enoyl ACP | cytosol | 4.2.1.0 | MUY_04008 | -
8-methyl-trans-dec-2-enoyl-ACP:NADP+ oxidoreductase (A-specific) | NADPH_C21H27N7O17P3 + H+_H + 8 methyl trans dec 2 enoyl ACP -> NADP+_C21H26N7O17P3 + 8 methyl decanoyl ACP | cytosol | 1.3.1.0 | MUY_00933 | -
8-methyl-decanoyl-ACP:malonyl-[acyl-carrier-protein] C-acyltransferase (decarboxylating) | H+_H + Malonyl [acyl carrier protein] + 8 methyl decanoyl ACP -> CO2_CO2 + Acyl carrier protein + 10 methyl 3 oxo dodecanoyl ACP | cytosol | 2.3.1.0 | (MUY_01279 and MUY_01280) or (MUY_01142 and MUY_01280) | -
10-methyl-3-oxo-dodecanoyl-ACP:NADP+ oxidoreductase | NADPH_C21H27N7O17P3 + H+_H + 10 methyl 3 oxo dodecanoyl ACP <-> NADP+_C21H26N7O17P3 + 10 methyl 3 hydroxy dodecanoyl ACP | cytosol | 1.1.1.0 | MUY_01822 | -
10-methyl-3-hydroxy-dodecanoyl-ACP hydro-lyase | 10 methyl 3 hydroxy dodecanoyl ACP <-> H2O_H2O + 10 methyl trans dodec 2 enoyl ACP | cytosol | 4.2.1.0 | MUY_04008 | -
10-methyl-trans-dodec-2-enoyl-ACP:NADP+ oxidoreductase (A-specific) | NADPH_C21H27N7O17P3 + H+_H + 10 methyl trans dodec 2 enoyl ACP -> NADP+_C21H26N7O17P3 + 10 methyl dodecanoyl ACP | cytosol | 1.3.1.0 | MUY_00933 | -
10-methyl-dodecanoyl-ACP:malonyl-[acyl-carrier-protein] C-acyltransferase (decarboxylating) | H+_H + Malonyl [acyl carrier protein] + 10 methyl dodecanoyl ACP -> CO2_CO2 + Acyl carrier protein + 12 methyl 3 oxo tetra decanoyl ACP | cytosol | 2.3.1.0 | (MUY_01279 and MUY_01280) or (MUY_01142 and MUY_01280) | -
12-methyl-3-oxo-tetra-decanoyl-ACP:NADP+ oxidoreductase | NADPH_C21H27N7O17P3 + H+_H + 12 methyl 3 oxo tetra decanoyl ACP <-> NADP+_C21H26N7O17P3 + 12 methyl 3 hydroxy tetra decanoyl ACP | cytosol | 1.1.1.0 | MUY_01822 | -
12-methyl-3-hydroxy-tetra-decanoyl-ACP hydro-lyase | 12 methyl 3 hydroxy tetra decanoyl ACP <-> H2O_H2O + 12 methyl trans tetra dec 2 enoyl ACP | cytosol | 4.2.1.0 | MUY_04008 | -
12-methyl-trans-tetra-dec-2-enoyl-ACP:NADP+ oxidoreductase (A-specific) | NADPH_C21H27N7O17P3 + H+_H + 12 methyl trans tetra dec 2 enoyl ACP -> NADP+_C21H26N7O17P3 + 12 methyl tetra decanoyl ACP | cytosol | 1.3.1.0 | MUY_00933 | -
12-methyl-tetra-decanoyl-ACP:[acyl-carrier-protein] transferase | CoA_C21H33N7O16P3S + 12 methyl tetra decanoyl ACP <-> fa4coa_C36H61N7O17P3S + Acyl carrier protein | cytosol | 2.3.1.0 | MUY_01821 | -
14-methyl-pentadecanoyl-ACP:[acyl-carrier-protein] transferase | CoA_C21H33N7O16P3S + 14 methyl pentadecanoyl ACP <-> fa6coa_C37H63N7O17P3S + Acyl carrier protein | cytosol | 2.3.1.0 | MUY_01821 | -
acetyl-CoA:[acyl-carrier-protein] S-acetyltransferase | Acetyl CoA + Acyl carrier protein <-> CoA_C21H33N7O16P3S + Acetyl [acyl carrier protein] | cytosol | 2.3.1.38 | (MUY_01279 and MUY_01280) or (MUY_01142 and MUY_01280) | -
Acyl-[acyl-carrier-protein]:malonyl-[acyl-carrier-protein] | H+_H + Malonyl [acyl carrier protein] + Acetyl [acyl carrier protein] -> CO2_CO2 + Acetoacetyl [acp] + Acyl carrier protein | cytosol | 2.3.1.41 | (MUY_01279 and MUY_01280) or (MUY_01142 and MUY_01280) | -
hexadecanoyl-ACP:[acyl-carrier-protein] transferase | CoA_C21H33N7O16P3S + Hexadecanoyl [acp] <-> Palmitoyl CoA + Acyl carrier protein | cytosol | 2.3.1.2 | MUY_01821 | -
2-methylbutanoyl-CoA:[acyl-carrier-protein] transferase | 2 Methylbutanoyl CoA + Acyl carrier protein <-> CoA_C21H33N7O16P3S + 2 methylbutanoyl ACP | cytosol | 2.3.1.0 | MUY_01821 | -
4-methyl-3-oxo-hexanoyl-ACP:malonyl-[acyl-carrier-protein] C-acyltransferase (decarboxylating) | H+_H + Malonyl [acyl carrier protein] + 2 methylbutanoyl ACP -> CO2_CO2 + Acyl carrier protein + 4 methyl 3 oxo hexanoyl ACP | cytosol | 2.3.1.0 | (MUY_01279 and MUY_01280) or (MUY_01142 and MUY_01280) | -
4-methyl-3-oxo-hexanoyl-ACP:NADP+ oxidoreductase | NADPH_C21H27N7O17P3 + H+_H + 4 methyl 3 oxo hexanoyl ACP <-> NADP+_C21H26N7O17P3 + 4 methyl 3 hydroxy hexanoyl ACP | cytosol | 1.1.1.0 | MUY_01822 | -
4-methyl-3-hydroxy-hexanoyl-ACP hydro-lyase | 4 methyl 3 hydroxy hexanoyl ACP <-> H2O_H2O + 4 methyl trans hex 2 enoyl ACP | cytosol | 4.2.1.0 | MUY_04008 | -
4-methyl-trans-hex-2-enoyl-ACP:NADP+ oxidoreductase (A-specific) | NADPH_C21H27N7O17P3 + H+_H + 4 methyl trans hex 2 enoyl ACP -> NADP+_C21H26N7O17P3 + 4 methyl hexanoyl ACP | cytosol | 1.3.1.0 | MUY_00933 | -
4-methyl-hexanoyl-ACP:malonyl-[acyl-carrier-protein] C-acyltransferase (decarboxylating) | H+_H + Malonyl [acyl carrier protein] + 4 methyl hexanoyl ACP -> CO2_CO2 + Acyl carrier protein + 6 methyl 3 oxo octanoyl ACP | cytosol | 2.3.1.0 | (MUY_01279 and MUY_01280) or (MUY_01142 and MUY_01280) | -
tetradecanoyl-ACP:[acyl-carrier-protein] transferase | CoA_C21H33N7O16P3S + Tetradecanoyl [acp] <-> Tetradecanoyl CoA + Acyl carrier protein | cytosol | 2.3.1.1 | MUY_01821 | -
malonyl-ACP:[acyl-carrier-protein] transferase | Malonyl CoA + Acyl carrier protein <-> CoA_C21H33N7O16P3S + Malonyl [acyl carrier protein] | cytosol | 2.3.1.0 | MUY_01821 | -
Hexanoyl-CoA:acetyl-CoA C-acyltransferase | Acetyl CoA + Hexanoyl CoA <-> CoA_C21H33N7O16P3S + 3 Oxooctanoyl CoA | cytosol | 2.3.1.16 | (MUY_03591) or (MUY_04106) | -
(S)-Hydroxyoctanoyl-CoA:NAD+ oxidoreductase | NAD+_C21H26N7O14P2 + (S) Hydroxyoctanoyl CoA <-> NADH_C21H27N7O14P2 + H+_H + 3 Oxooctanoyl CoA | cytosol | 1.1.1.35 | MUY_03592 | -
14-methyl-3-oxo-pentadecanoyl-ACP:NADP+ oxidoreductase | NADPH_C21H27N7O17P3 + H+_H + 14 methyl 3 oxo pentadecanoyl ACP <-> NADP+_C21H26N7O17P3 + 14 methyl 3 hydroxy pentadecanoyl ACP | cytosol | 1.1.1.0 | MUY_01822 | -
14-methyl-3-hydroxy-pentadecanoyl-ACP hydro-lyase | 14 methyl 3 hydroxy pentadecanoyl ACP <-> H2O_H2O + 14 methyl trans pentadec 2 enoyl ACP | cytosol | 4.2.1.0 | MUY_04008 | -
14-methyl-trans-pentadec-2-enoyl-ACP:NADP+ oxidoreductase (A-specific) | NADPH_C21H27N7O17P3 + H+_H + 14 methyl trans pentadec 2 enoyl ACP -> NADP+_C21H26N7O17P3 + 14 methyl pentadecanoyl ACP | cytosol | 1.3.1.0 | MUY_00933 | -
(3R)-3-Hydroxytetradecanoyl-[acyl-carrier-protein]:NADP+ | NADP+_C21H26N7O17P3 + (3R) 3 Hydroxytetradecanoyl [acyl carrier protein] <-> NADPH_C21H27N7O17P3 + H+_H + 3 Oxotetradecanoyl [acp] | cytosol | 1.1.1.100 | MUY_01822 | -
acyl-CoA dehydrogenase (dodecanoyl-CoA) | NADH_C21H27N7O14P2 + H+_H + 2 trans Dodecenoyl CoA -> NAD+_C21H26N7O14P2 + Lauroyl CoA | cytosol | 1.3.99.3 | (MUY_04103) or (MUY_03590) or (MUY_00519) | -
Lauroyl-CoA:acetyl-CoA C-acyltransferase | Acetyl CoA + Lauroyl CoA <-> CoA_C21H33N7O16P3S + 3 Oxotetradecanoyl CoA | cytosol | 2.3.1.16 | (MUY_03591) or (MUY_04106) | -

Subsystem: Fatty Acids and Lipids